ACLB-1, ATP-citrate lyase B-1 (Arabidopsis thaliana)
====================================================

Lipid-related gene in the LIPID MAPS Proteome Database (LMP009881). Gene ID 819845. UniProt Q9C522.

Synonyms: ATP-citrate lyase B-1; T8E24.7; T8E24_7
Alternate names: ATP-citrate lyase B-1
EC Number: 2.3.3.8
Summary: One of the two genes encoding subunit B of the trimeric enzyme ATP Citrate lyase
Catalytic Activity: ADP + phosphate + acetyl-CoA + oxaloacetate = ATP + citrate + CoA.
Function: ATP citrate-lyase is the primary enzyme responsible for the synthesis of cytosolic acetyl-CoA, used for the elongation of fatty acids and biosynthesis of isoprenoids, flavonoids and malonated derivatives. May supply substrate to the cytosolic acetyl-CoA carboxylase, which generates the malonyl-CoA used for the synthesis of a multitude of compounds, including very long chain fatty acids and flavonoids. Required for normal growth and development and elongation of C18 fatty acids to C20 to C24 fatty acids in seeds. In contrast to all known animal ACL enzymes having a homomeric structure, plant ACLs are composed of alpha and beta chains (By similarity). {ECO:0000250}.
Similarity: Belongs to the succinate/malate CoA ligase alpha subunit family. {ECO:0000305}.
Subcellular Location: Cytoplasm, cytosol {ECO:0000250}.
Subunit: Heterooctamer of 4 alpha and 4 beta chains. {ECO:0000250}.
KEGG pathways: Biosynthesis of secondary metabolites; Citrate cycle (TCA cycle); Metabolic pathways
GO function: ATP binding (IEA); ATP citrate synthase activity (ISS); cofactor binding (IEA); metal ion binding (IEA); succinate-CoA ligase (ADP-forming) activity (IEA)
GO process: acetyl-CoA biosynthetic process (TAS); cellular carbohydrate metabolic process (IEA); lipid metabolic process (IEA)
GO component: citrate lyase complex (ISS); cytosol (IDA); membrane (IDA)
Domains: ATP-citrate lyase/succinyl-CoA ligase; ATP-citrate lyase/succinyl-CoA ligase, active site; Citrate synthase-like; Citrate synthase-like, core; Citrate synthase-like, large alpha subdomain; Citrate synthase-like, small alpha subdomain; CoA-binding; NAD(P)-binding domain; Succinyl-CoA ligase, alpha subunit; Succinyl-CoA synthetase, beta subunit, conserved site; Succinyl-CoA synthetase-like